Receptor: OPN1LW
Organism: Homo sapiens
Protein name: Long-wave-sensitive opsin 1

Ligands in cell-cell communication lists:
1. (-)-Morphine: listed by MetaLinksDB; metabolite binding; score 429
2. 2-Arachidonyl Glycerol ether: listed by MetaLinksDB; metabolite binding; score 205
3. Acetaldehyde: listed by MetaLinksDB; metabolite binding; score 322
4. Adenosine: listed by MetaLinksDB; metabolite binding; score 237
5. Alfentanil: listed by MetaLinksDB; metabolite binding; score 273
6. Amitriptyline: listed by MetaLinksDB; metabolite binding; score 286
7. Amoxapine: listed by MetaLinksDB; metabolite binding; score 214
8. Amphetamine: listed by MetaLinksDB; metabolite binding; score 275
9. Anandamide: listed by MetaLinksDB; metabolite binding; score 211
10. Carvedilol: listed by MetaLinksDB; metabolite binding; score 274
11. Chlorpromazine: listed by MetaLinksDB; metabolite binding; score 267
12. Ciprofloxacin: listed by MetaLinksDB; metabolite binding; score 282
13. Clenbuterol: listed by MetaLinksDB; metabolite binding; score 276
14. Cyclohexylamine: listed by MetaLinksDB; metabolite binding; score 307
15. D-Mannose: listed by MetaLinksDB; metabolite binding; score 322
16. Desipramine: listed by MetaLinksDB; metabolite binding; score 280
17. Dopamine: listed by MetaLinksDB; metabolite binding; score 274
18. Glycine: listed by MetaLinksDB; metabolite binding; score 283
19. Histamine: listed by MetaLinksDB; metabolite binding; score 374; metabolite activation
20. Norepinephrine: listed by MetaLinksDB; metabolite binding; score 249
21. Nortriptyline: listed by MetaLinksDB; metabolite binding; score 286
22. Oxymetazoline: listed by MetaLinksDB; metabolite binding; score 270
23. PA(16:0/16:0): listed by MetaLinksDB; metabolite binding; score 322
24. PE(16:0/16:0): listed by MetaLinksDB; metabolite binding; score 322
25. Palmitic acid: listed by MetaLinksDB; metabolite binding; score 467; metabolite activation
26. Polyoxyethylene 40 monostearate: listed by MetaLinksDB; metabolite binding; score 287
27. Prazosin: listed by MetaLinksDB; metabolite binding; score 366
28. Prostaglandin E1: listed by MetaLinksDB; metabolite binding; score 271
29. Prostaglandin E2: listed by MetaLinksDB; metabolite binding; score 309
30. Retinal: listed by MetaLinksDB; metabolite binding; score 950
31. Serotonin: listed by MetaLinksDB; metabolite binding; score 310
32. Tamsulosin: listed by MetaLinksDB; metabolite binding; score 325
33. Thioproperazine: listed by MetaLinksDB; metabolite binding; score 275
34. Thymidine: listed by MetaLinksDB; metabolite binding; score 205
35. Trazodone: listed by MetaLinksDB; metabolite binding; score 209
36. Trehalose: listed by MetaLinksDB; metabolite binding; score 322
37. Valsartan: listed by MetaLinksDB; metabolite binding; score 417; metabolite activation
38. beta-Ionone: listed by MetaLinksDB; metabolite binding; score 322